Organism: Homo sapiens

Steps, following the curated links (steps without a link are placed after those that make their inputs):

Step 1. TP53 binds the TRIAP1 gene
p-S15,S20-TP53 Tetramer + TRIAP1 Gene → p-S15,S20-TP53 Tetramer:TRIAP1 Gene
Location: nucleoplasm
TP53 (p53) binds the p53 response element in the second exon of the TRIAP1 (p53CSV) gene (Park and Nakamura 2005).
Where:
  p-S15,S20-TP53 Tetramer = complex of 4 p-S15,S20-TP53
  p-S15,S20-TP53: with O-phospho-L-serine at 20, O-phospho-L-serine at 15
  p-S15,S20-TP53 Tetramer:TRIAP1 Gene = complex of p-S15,S20-TP53 Tetramer, TRIAP1 Gene
Evidence (PubMed): 15735003
Follows, from another pathway: CHEK2 phosphorylates TP53; CHEK1 phosphorylates TP53; PLK3 phosphorylates TP53
Leads to: step 2

Step 2. TP53 stimulates TRIAP1 expression
TRIAP1 Gene [nucleoplasm] → TRIAP1 [mitochondrial intermembrane space]
Positive regulators: p-S15,S20-TP53 Tetramer:TRIAP1 Gene [nucleoplasm] (active unit: p-S15,S20-TP53 Tetramer)
Binding of TP53 (p53) to the p53 response element in the second intron of the TRIAP1 (TP53-regulated inhibitor of apoptosis, also known as p53 survival factor or p53CSV) gene induces TRIAP1 transcription (Park and Nakamura 2005). Recently, TRIAP1 has been characterized as a gene-specific repressor of p21 (CDKN1A). TRIAP1 knockdown leads to augmented p21 expression before and during p53 activation and thus slows down cell proliferation (Andrysik et al. 2013).
Evidence (PubMed): 23684607, 15735003
Leads to: step 3

Step 3. TRIAP1 binds PRELID1, PRELID3A
PRELID1, PRELID3A + TRIAP1 → TRIAP1:PRELID1, PRELID3A
Location: mitochondrial intermembrane space
In the mitochondrial intermembrane space, TP53-regulated inhibitor of apoptosis 1 (TRIAP1) forms a complex with mitochondrial PRELI domain-containing protein 1 (PRELID1, PRELI) (Potting et al. 2013). TRIAP1 is also proposed to form a complex with PRELI domain containing protein 3A (PRELID3A) (Miliara et al. 2015).
Where:
  PRELID1, PRELID3A = any of PRELID1, PRELID3A
  TRIAP1:PRELID1, PRELID3A = complex of PRELID1, PRELID3A, TRIAP1
Evidence (PubMed): 23931759, 26071602
Leads to: step 4

Step 4. TRIAP1:PRELID1, PRELID3A transports PA from the outer to the inner mitochondrial membrane
PA [mitochondrial outer membrane] → PA [mitochondrial inner membrane]
Enzyme or catalyst: TRIAP1:PRELID1, PRELID3A [mitochondrial intermembrane space], lipid carrier activity
The complex of TP53-regulated inhibitor of apoptosis 1 (TRIAP1) and mitochondrial PRELI domain-containing protein 1 PRELID1 (TRIAP1:PRELID1) facilitates transport of phosphatidic acid (PA) from the outer mitochondrial membrane to the inner mitochondrial membrane. At the inner mitochondrial membrane, the PA is used for the synthesis of cardiolipin (CL). CL prevents the release of cytochrome C from mitochondria, thus playing an anti-apoptotic role (Potting et al. 2013). The complex between TRIAP1 and PRELI domain containing protein 3A (PRELID3A) is suggested to perform the same PA transport activity (Miliara et al. 2015)
Where:
  PA = phosphatidate(2-)
Evidence (PubMed): 23931759, 26071602
Follows, from another pathway: 1-acyl LPA is acylated to PA by AGPAT5 (OM)

Step 5. TP53 binds the STEAP3 gene
TSAP6 Gene (STEAP3) + p-S15,S20-TP53 Tetramer → p-S15,S20-TP53 Tetramer:TSAP6 Gene
Location: nucleoplasm
TP53 (p53) binds the p53 response element in the promoter of the STEAP3 (TSAP6) gene (Passer et al. 2003).
Where:
  p-S15,S20-TP53 Tetramer:TSAP6 Gene = complex of TSAP6 Gene (STEAP3), p-S15,S20-TP53 Tetramer
Evidence (PubMed): 12606722
Follows, from another pathway: CHEK2 phosphorylates TP53; CHEK1 phosphorylates TP53; PLK3 phosphorylates TP53
Leads to: step 6

Step 6. TP53 stimulates STEAP3 expression
TSAP6 Gene (STEAP3) [nucleoplasm] → STEAP3 [endosome membrane]
Positive regulators: p-S15,S20-TP53 Tetramer:TSAP6 Gene [nucleoplasm] (active unit: p-S15,S20-TP53 Tetramer)
Binding of TP53 (p53) to the p53 response element in the promoter of the STEAP3 (TSAP6) gene promotes STEAP3 transcription (Passer et al. 2003). Tumor suppressor-activated pathway 6 (TSAP6) was initially discovered as differentially regulated following p53 activation and was later shown to be strongly activated in tumor suppression and reversion, and was hence named TSAP6. TSAP6 knockdown results in inhibition of apoptosis. TSAP6 binds to and cooperates with BNIP3L (NIX), a pro-apoptotic BH3-only BCL2-family member, and MYT1 kinase, a negative regulator of the G2/M transition (Lespagnol et al. 2008).
Evidence (PubMed): 12606722, 18617898
Leads to: step 9

Step 7. TP53 and CREBBP bind BNIP3L gene
p-S15,S20-TP53 Tetramer + BNIP3L Gene + CREBBP → p-S15,S20-TP53 Tetramer:CREBBP:BNIP3L Gene
Location: nucleoplasm
In hypoxic cells, TP53 (p53) binds p53 responsive elements in the BNIP3L gene. CREBBP (CBP) also localizes to the BNIP3L gene under hypoxic conditions, in vicinity to some of the p53 response elements, which is probably regulated by HIF1A (Fei et al. 2004).
Where:
  p-S15,S20-TP53 Tetramer:CREBBP:BNIP3L Gene = complex of p-S15,S20-TP53 Tetramer, BNIP3L Gene, CREBBP
Evidence (PubMed): 15607964
Follows, from another pathway: CHEK2 phosphorylates TP53; CHEK1 phosphorylates TP53; PLK3 phosphorylates TP53
Leads to: step 8

Step 8. TP53 stimulates BNIP3L expression
BNIP3L Gene [nucleoplasm] → BNIP3L [mitochondrial outer membrane]
Positive regulators: p-S15,S20-TP53 Tetramer:CREBBP:BNIP3L Gene [nucleoplasm] (active unit: CREBBP, p-S15,S20-TP53 Tetramer)
TP53 (p53) and CREBBP (CBP) bound to the BNIP3L gene stimulate expression of the BNIP3L. BNIP3L is an outer mitochondrial membrane protein that belongs to the BCL2 family and promotes apoptosis of cells under hypoxic stress (Fei et al. 2004).
Evidence (PubMed): 15607964
Leads to: step 9

Step 9. STEAP3 binds BNIP3L
STEAP3 [endosome membrane] + BNIP3L [mitochondrial outer membrane] → TSAP6:NIX [mitochondrial outer membrane]
STEAP3 (TSAP6) forms a complex with a pro-apoptotic protein BNIP3L (NIX) and cooperates with BNIP3L in promoting apoptosis, but the exact mechanism is not known (Passer et al. 2003).
While STEAP3 localizes to endosome membranes, BNIP3L localizes to the outer mitochondrial membrane. BNIP3L has recently been implicated in the relocalization of endo-lysosomes to inner mitochondrial compartments, which can play a role in endo-lysosomal processing of mitochondria (Hamacher-Brady et al. 2014).
Where:
  TSAP6:NIX = complex of STEAP3, BNIP3L
Evidence (PubMed): 12606722, 25080938

Step 10. TP53 binds the AIFM2 gene promoter
AMID Gene (AIFM2) + p-S15,S20-TP53 Tetramer → p53 Tetramer:AMID Gene
Location: nucleoplasm
TP53 (p53) binds the promoter of the AIFM2 (AMID) gene, which contains two p53 response elements (Wu et al. 2004).
Where:
  p53 Tetramer:AMID Gene = complex of AMID Gene (AIFM2), p-S15,S20-TP53 Tetramer
Evidence (PubMed): 15273740
Follows, from another pathway: CHEK2 phosphorylates TP53; CHEK1 phosphorylates TP53; PLK3 phosphorylates TP53
Leads to: step 11

Step 11. TP53 stimulates AIFM2 gene expression
AMID Gene (AIFM2) [nucleoplasm] → AIFM2 [mitochondrial outer membrane]
Positive regulators: p53 Tetramer:AMID Gene [nucleoplasm] (active unit: p-S15,S20-TP53 Tetramer)
TP53 (p53) directly stimulates transcription of the AIFM2 (AMID) gene upon binding to p53 response elements in the promoter of the AIFM2 gene. AIFM2 encodes a mitochondrial outer membrane protein implicated in caspase-independent apoptosis (Wu et al. 2004).
Evidence (PubMed): 15273740

Step 12. TP53 family members bind the BAX promoter
(p-S15,S20-TP53,TP63,TP73):(ASPP1,ASPP2) + BAX gene → (p-S15,S20-TP53,TP63,TP73):(PPP1R13B,TP53BP2):BAX Gene
Location: nucleoplasm
TP53 (p53) binds the p53 response element in the promoter of the BAX gene (Miyashita and Reed 1995). TP53 family members TP63 (p63) and TP73 (p73) can also bind the BAX promoter. Complex formation between ASPP proteins PPP1R13B (ASPP1) or TP53BP2 (ASPP2) and p53 family members TP53 (Samuels-Lev et al. 2001), TP63 or TP73 (Bergamaschi et al. 2004) enhances binding of p53 family members to the BAX promoter.
Where:
  (p-S15,S20-TP53,TP63,TP73):(ASPP1,ASPP2) = complex of ASPP1,ASPP2, p-S15,S20-TP53,TP63,TP73
  ASPP1,ASPP2 = any of PPP1R13B, TP53BP2
  p-S15,S20-TP53,TP63,TP73 = any of p-S15,S20-TP53 Tetramer, p63 tetramer, TP73 Tetramer
  p63 tetramer = complex of 4 TP63
  TP73 Tetramer = complex of 4 TP73
  (p-S15,S20-TP53,TP63,TP73):(PPP1R13B,TP53BP2):BAX Gene = complex of (p-S15,S20-TP53,TP63,TP73):(ASPP1,ASPP2), BAX gene
Evidence (PubMed): 11684014, 14729977, 7834749
Follows, from another pathway: p53 family members bind ASPP1 or ASPP2
Leads to: step 13

Step 13. TP53 family members stimulate BAX transcription
BAX gene [nucleoplasm] → BAX [cytosol]
Positive regulators: (p-S15,S20-TP53,TP63,TP73):(PPP1R13B,TP53BP2):BAX Gene [nucleoplasm] (active unit: (p-S15,S20-TP53,TP63,TP73):(ASPP1,ASPP2))
BAX is a member of the group of pro-apoptotic proteins possessing the BH3 domain. These proteins undergo conformational activation leading to oligomerization and insertion in the outer mitochondrial membrane. This process is presumed to result in permeabilization of outer mitochondrial membrane and egress of apoptogenic factors, such as cytochrome C, that activate the caspase cascade leading to cellular demise. BAX gene transcription is stimulated by binding of TP53 (p53) (Miyashita and Reed 1995) or p53 family members TP63 (p63) and TP73 (p73) (Bergamaschi et al. 2004) to the p53 response element in the BAX gene promoter. ASSP proteins PPP1R13B (ASPP1) and TP53BP2 (ASPP2) form a complex with p53 family members and enhance transcription of the BAX gene (Samuels-Lev et al. 2001, Bergamaschi et al. 2004).
Evidence (PubMed): 11684014, 14729977, 7834749
Leads on, in another pathway, to: tBID binds to inactive BAX protein; SFN dimer binds BAX

Step 14. TP53 binds the TP53INP1 gene
p-S15,S20-TP53 Tetramer + TP53INP1 Gene → p-S15,S20-TP53 Tetramer:TP53INP1 Gene
Location: nucleoplasm
TP53 (p53) binds the p53 response element located in the second intron of the TP53INP1 (p53DINP1) gene (Okamura et al. 2001).
Where:
  p-S15,S20-TP53 Tetramer:TP53INP1 Gene = complex of p-S15,S20-TP53 Tetramer, TP53INP1 Gene
Evidence (PubMed): 11511362
Follows, from another pathway: CHEK2 phosphorylates TP53; CHEK1 phosphorylates TP53; PLK3 phosphorylates TP53
Leads to: step 15

Step 15. TP53 stimulates expression of TP53INP1
TP53INP1 Gene → TP53INP1
Location: nucleoplasm
Positive regulators: p-S15,S20-TP53 Tetramer:TP53INP1 Gene (active unit: p-S15,S20-TP53 Tetramer)
The binding of TP53 (p53) to the p53 response element in the second intron of the TP53INP1 (p53DINP1) gene positively regulates TP53INP1 transcription (Okamura et al. 2001).
Evidence (PubMed): 11511362
Leads on, in another pathway, to: TP53INP1 and HIPK2 bind TP53

Step 16. TP53 binds the BBC3 (PUMA) promoter
BBC3 gene + (p-S15,S20-TP53,TP63,TP73):(ASPP1,ASPP2) → (p-S15,S20-TP53,TP63,TP73):(PPP1R13B,TP53BP2):BBC3 Gene
Location: nucleoplasm
TP53 (p53) binding sites are found in the promoter (Han et al. 2001) and intron 1 (Nakano and Vousden 2001) of the BBC3 (PUMA) gene, and are necessary for TP53-mediated induction of BBC3 transcription. TP53 family members TP63 (p63) and TP73 (p73) can also bind p53 response elements within the BBC3 gene locus (Bergamaschi et al. 2004, Patel et al. 2008). Formation of the complex between TP53 family members and ASPP proteins PPP1R13B (ASPP1) or TP53BP2 (ASPP2) enhances binding of the p53 family members to the BBC3 gene locus (Bergamaschi et al. 2004, Patel et al. 2008, Wilson et al. 2013).
Where:
  (p-S15,S20-TP53,TP63,TP73):(PPP1R13B,TP53BP2):BBC3 Gene = complex of BBC3 gene, (p-S15,S20-TP53,TP63,TP73):(ASPP1,ASPP2)
Evidence (PubMed): 14729977, 23365256, 11463392, 11572983, 18676979
Follows, from another pathway: p53 family members bind ASPP1 or ASPP2
Leads to: step 17

Step 17. TP53 stimulates BBC3 (PUMA) expression
BBC3 gene [nucleoplasm] → BBC3 [cytosol]
Positive regulators: (p-S15,S20-TP53,TP63,TP73):(PPP1R13B,TP53BP2):BBC3 Gene [nucleoplasm] (active unit: (p-S15,S20-TP53,TP63,TP73):(ASPP1,ASPP2))
TP53 (p53) stimulates the transcription of BBC3 (PUMA) (p53 upregulated modulator of apoptosis) (Nakano and Vousden 2001). The transcription of BBC3 is also stimulated by p53 family members TP63 (p63) and TP73 (p73) (Bergamaschi et al. 2004, Patel et al. 2008). ASPP proteins PPP1R13B (ASPP1) and TP53BP2 (ASPP2) form a complex with p53 family members and enhance transcriptional activation of BBC3 (Bergamaschi et al. 2004, Patel et al. 2008, Wilson et al. 2013).
Evidence (PubMed): 14729977, 23365256, 11463392, 11572983, 18676979
Leads on, in another pathway, to: Translocation of BBC3 (PUMA) protein to mitochondria

Step 18. TP53 binds the TP53AIP1 gene
p-S15,S20,S46-TP53 Tetramer + TP53AIP1 Gene → p-S15,S20,S46-TP53 Tetramer:TP53AIP1 Gene
Location: nucleoplasm
TP53 (p53) phosphorylated at serine residue S46 binds the p53 response element in the first intron of the TP53AIP1 (p53AIP1) gene (Oda et al. 2000).
Where:
  p-S15,S20,S46-TP53 Tetramer = complex of 4 p-S15,S20,S46-TP53
  p-S15,S20,S46-TP53: with O-phospho-L-serine at 15, O-phospho-L-serine at 20, O-phospho-L-serine at 46
  p-S15,S20,S46-TP53 Tetramer:TP53AIP1 Gene = complex of p-S15,S20,S46-TP53 Tetramer, TP53AIP1 Gene
Evidence (PubMed): 11030628
Follows, from another pathway: DYRK2 phosphorylates TP53; HIPK2 phosphorylates TP53
Leads to: step 19

Step 19. TP53 stimulates and ZNF420 inhibits TP53AIP1 expression
TP53AIP1 Gene [nucleoplasm] → TP53AIP1 [mitochondrial matrix]
Positive regulators: p-S15,S20,S46-TP53 Tetramer:TP53AIP1 Gene [nucleoplasm] (active unit: p-S15,S20,S46-TP53 Tetramer)
Inhibited by: ZNF420:TP53AIP1 Gene [nucleoplasm] (active unit: ZNF420)
TP53 (p53) bound to the p53 response element in the first intron of the TP53AIP1 (p53AIP1) gene stimulates transcription of TP53AIP1. TP53AIP1 protein product localizes to mitochondria and induces apoptosis through dissipation of the mitochondrial membrane potential via an unknown mechanism (Oda et al. 2000). In order to induce TP53AIP1 transcription, TP53 has to be phosphorylated at serine residue S46. DYRK2 kinase is activated by ATM in response to DNA damage and can phosphorylate TP53 at S46 upstream of TP53AIP1 induction (Taira et al. 2007).
The transcription factor ZNF420 (Apak) has a binding site in the first intron of TP53AIP1 that overlaps with the p53 response element. The binding of ZNF420 interferes with the binding of TP53 and results in the repression of TP53AIP1 transcription (Yuan et al. 2012).
Where:
  ZNF420:TP53AIP1 Gene = complex of TP53AIP1 Gene, ZNF420
Evidence (PubMed): 11030628, 17349958, 22334068

Step 20. TP53 binds the BID gene promoter
BID Gene + p-S15,S20-TP53 Tetramer → p-S15,S20-TP53 Tetramer:BID Gene
Location: nucleoplasm
TP53 (p53) binds evolutionarily conserved p53 response elements in the promoter of the BID gene (Sax et al. 2002).
Where:
  p-S15,S20-TP53 Tetramer:BID Gene = complex of BID Gene, p-S15,S20-TP53 Tetramer
Evidence (PubMed): 12402042
Follows, from another pathway: CHEK2 phosphorylates TP53; CHEK1 phosphorylates TP53; PLK3 phosphorylates TP53
Leads to: step 21

Step 21. TP53 stimulates BID gene expression
BID Gene [nucleoplasm] → BID(1-195) [cytosol]
Positive regulators: p-S15,S20-TP53 Tetramer:BID Gene [nucleoplasm] (active unit: p-S15,S20-TP53 Tetramer)
TP53 (p53) directly stimulates BID gene transcription by binding to p53 response elements in the BID gene promoter (Sax et al. 2002).
Evidence (PubMed): 12402042
Leads on, in another pathway, to: Caspase-8 activates BID by cleavage; Granzyme-B activates BID by cleavage

Step 22. TP53 binds the PMAIP1 (NOXA) promoter
p-S15,S20-TP53 Tetramer + NOXA Gene (PMAIP1) → p-S15,S20-TP53 Tetramer:PMAIP1 Gene
Location: nucleoplasm
TP53 (p53) binds the promoter of the PMAIP1 (NOXA) gene to induce PMAIP1 transcription (Oda et al. 2000, Li et al. 2004). TP53 likely associates with the PMAIP1 promoter as part of the complex with ASPP proteins PPP1R13B (ASPP1) or TP53BP2 (ASPP2) (Wang et al. 2012, Wilson et al. 2013).
Where:
  p-S15,S20-TP53 Tetramer:PMAIP1 Gene = complex of p-S15,S20-TP53 Tetramer, NOXA Gene (PMAIP1)
Evidence (PubMed): 22766503, 10807576, 23365256, 15126337
Follows, from another pathway: CHEK2 phosphorylates TP53; CHEK1 phosphorylates TP53; PLK3 phosphorylates TP53
Leads to: step 23

Step 23. TP53 stimulates PMAIP1 (NOXA) expression
NOXA Gene (PMAIP1) [nucleoplasm] → PMAIP1 [cytosol]
Positive regulators: p-S15,S20-TP53 Tetramer:PMAIP1 Gene [nucleoplasm] (active unit: p-S15,S20-TP53 Tetramer)
TP53 (p53) stimulates transcription of PMAIP1 (NOXA) (Oda et al. 2000, Li et al. 2004). The complex of TP53 with ASPP proteins PPP1R13B (ASPP1) or TP53BP2 (ASPP2) is likely involved in the transcriptional activation of PMAIP1 (Wang et al. 2012, Wilson et al. 2013).
Evidence (PubMed): 22766503, 10807576, 23365256, 15126337
Leads on, in another pathway, to: Translocation of PMAIP1 (NOXA) to mitochondria

Step 24. ATM phosphorylates ZNF420
ZNF420 + ATP → ADP + p-S68-ZNF420
Location: nucleoplasm
Enzyme or catalyst: p-S1981,Ac-K3016-ATM, protein serine/threonine kinase activity (EC 2.7.11.-)
Activated ATM phosphorylates ZNF420 (Apak) at serine residue S68. Phosphorylation at S68 inhibits ZNF420 binding to the first intron of TP53AIP1 (p53AIP1) gene, thus facilitating TP53 (p53)-mediated expression of TP53AIP1 (Yuan et al. 2012). ATM-mediated phosphorylation of ZNF420 also inhibits ZNF420 interaction with TP53 and the consequent TP53 deacetylation (Tian et al. 2009).
Where:
  p-S68-ZNF420: with O-phospho-L-serine at 68
  p-S1981,Ac-K3016-ATM: with O-phospho-L-serine at 1981, N6-acetyl-L-lysine at 3016
Evidence (PubMed): 19377469, 22334068
Follows, from another pathway: MRN activates ATM

Step 25. ZNF420 binds TP53AIP1 gene
TP53AIP1 Gene + ZNF420 → ZNF420:TP53AIP1 Gene
Location: nucleoplasm
The transcription factor ZNF420 (Apak) has a binding site in the first intron of the TP53AIP1 gene that overlaps with the p53 response element. The binding of ZNF420 interferes with the binding of TP53 and results in the repression of TP53AIP1 transcription (Yuan et al. 2012).
Evidence (PubMed): 22334068

Participating genes (20): AIFM2, ATM, BAX, BBC3, BID, BNIP3L, CREBBP, PMAIP1, PPP1R13B, PRELID1, PRELID3A, STEAP3, TP53, TP53AIP1, TP53BP2, TP53INP1, TP63, TP73, TRIAP1, ZNF420

Pathway: TP53 Regulates Transcription of Genes Involved in Cytochrome C Release
Reactome R-HSA-6803204

Part of: TP53 Regulates Transcription of Cell Death Genes

Apoptotic transcriptional targets of TP53 include genes that regulate the permeability of the mitochondrial membrane and/or cytochrome C release, such as BAX, BID, PMAIP1 (NOXA), BBC3 (PUMA) and probably BNIP3L, AIFM2, STEAP3, TRIAP1 and TP53AIP1 (Miyashita and Reed 1995, Oda et al. 2000, Samuels-Lev et al. 2001, Nakano and Vousden 2001, Sax et al. 2002, Passer et al. 2003, Bergamaschi et al. 2004, Li et al. 2004, Fei et al. 2004, Wu et al. 2004, Park and Nakamura 2005, Patel et al. 2008, Wang et al. 2012, Wilson et al. 2013), thus promoting the activation of the apoptotic pathway.
Transcriptional activation of TP53AIP1 requires phosphorylation of TP53 at serine residue S46 (Oda et al. 2000, Taira et al. 2007). Phosphorylation of TP53 at S46 is regulated by another TP53 pro-apoptotic target, TP53INP1 (Okamura et al. 2001, Tomasini et al. 2003).
Evidence (PubMed): 11684014, 14729977, 15126337, 12402042, 12606722, 18676979, 22766503, 10807576, 23365256, 15607964, 15735003, 11463392, 15273740, 12851404, 11511362, 7834749